OR2A2 (olfactory receptor, family 2, subfamily A, member 2)
Signalling relations curated in SPIKE. Organism: Homo sapiens.

- Member of: Olfactory receptors-F2 (family)